Compound: Nitroprusside
KEGG compound C07269
Also called: Pentacyanidonitrosylferrate(2-)

Properties:
- Formula: C5FeN6O
- Exact mass: 215.9483
- Mol weight: 215.94

Classification:
- Anatomical Therapeutic Chemical (ATC) classification > C CARDIOVASCULAR SYSTEM > C02 ANTIHYPERTENSIVES > C02D ARTERIOLAR SMOOTH MUSCLE, AGENTS ACTING ON > C02DD Nitroferricyanide derivatives > C02DD01 Nitroprusside
- Drug groups > Cardiovascular agent > DG03231  Antihypertensive > DG00263  Nitroprusside

Comment:
- ATC code: C02DD01
- Drug group: DG00263

Cross-references:
- CAS: 15078-28-1
- PubChem: 9478
- ChEBI: 7596
- J-GLOBAL: J404.460F
